Nalmefene hydrochloride
KEGG drug D02104
Also called: Revex (TN)

Properties:
Formula: C21H25NO3. HCl
Exact mass: 375.1601
Mol weight: 375.889

Efficacy:
Antialcohol dependence, Narcotic antagonist, Opioid receptor partial agonist/antagonist

Targets:
OPRM1
OPRK1
OPRD1

Pathways of the targets:
Neuroactive ligand-receptor interaction (hsa04080)

Class:
Analgesic
DG01586  Opioid receptor antagonist
DG01587  Opioid receptor agonist/antagonist

Classification:
Anatomical Therapeutic Chemical (ATC) classification > N NERVOUS SYSTEM > N07 OTHER NERVOUS SYSTEM DRUGS > N07B DRUGS USED IN ADDICTIVE DISORDERS > N07BB Drugs used in alcohol dependence > N07BB05 Nalmefene
USP drug classification > Anti-Addiction/Substance Abuse Treatment Agents > Opioid Reversal Agents > Nalmefene
Drug groups > Analgesic > DG01586  Opioid receptor antagonist > DG00998  Nalmefene
Drug groups > Analgesic > DG01587  Opioid receptor agonist/antagonist > DG00998  Nalmefene
Target-based classification of drugs > G Protein-coupled receptors > Rhodopsin family > Opioid > OPRM1
Target-based classification of drugs > G Protein-coupled receptors > Rhodopsin family > Opioid > OPRK1
Target-based classification of drugs > G Protein-coupled receptors > Rhodopsin family > Opioid > OPRD1

Comment:
ATC code: N07BB05
Chemical structure group: DG00998
Product (DG00998): D02104<US> D10812<JP>

Cross-references:
CAS: 58895-64-0
PubChem: 7849165
LigandBox: D02104
